Kinetic measurements of one enzymatic reaction
Staphylococcus aureus: With NAD(+) or NADP(+) as acceptor (EC 1.5.1), cntM (A0A0H3JT80). Source: Staphylopine, pseudopaline, and yersinopine dehydrogenases: A structural and kinetic analysis of a new functional class of opine dehydrogenase (PMID 29618515).
  forward direction; rate law Michaelis-Menten; recombinant; 22 °C; concentration(Glyoxylate) 0 to 0.016 M, kcat 0.074 ± 0.003 s^-1, concentration(unknown compound) 2e-06 M, Km(Glyoxylate) 0.003 ± 0.0002 M, concentration(NADPH) 0.0004 M, kcat/Km(Glyoxylate) 24 ± 2 M^-1 s^-1

Reaction: H+ + NADPH + Glyoxylate + D-Histidine nicotianamine <-> H2O + NADP+ + (2S)-4-{[(1R)-1-Carboxy-2-(1H-imidazol-4-yl)ethyl]amino}-2-[(1-carboxymethyl)amino]butanoate (SABIO-RK)